Ortholog: toll-like receptor 10
KEGG ortholog K10171
Symbol: TLR10, CD290

[Functional classification]
* KEGG Orthology (KO) > Brite Hierarchies > Protein families: signaling and cellular processes > Pattern recognition receptors
* KEGG Orthology (KO) > Brite Hierarchies > Protein families: signaling and cellular processes > CD molecules
* Pattern recognition receptors > Membrane-bound pattern recognition receptors > Toll-like receptors
* CD molecules > Proteins

[Genes in model organisms]
* Homo sapiens (human): TLR10
* Rattus norvegicus (rat): Tlr10

[References]
* Chuang T and Ulevitch RJ. Identification of hTLR10: a novel human Toll-like receptor preferentially expressed in immune cells. Biochim Biophys Acta 1518:157-61 (2001) doi:10.1016/S0167-4781(00)00289-X
* Akira S and Takeda K. Toll-like receptor signalling. Nat Rev Immunol 4:499-511 (2004) doi:10.1038/nri1391
